MNXR109708: R05600

Reaction: 4 H(+) + cyclohex-1-ene-1-carbonyl-CoA + H2O = 2-hydroxycyclohexane-1-carbonyl-CoA
Mass and charge balanced.
Compounds:
- H(+) (MNXM1; mnx:PROTON), H, charge 1, SMILES [H+]
- cyclohex-1-ene-1-carbonyl-CoA (MNXM3956; chebi:76270), C28H40N7O17P3S, charge -4, SMILES CC(C)(COP(=O)([O-])OP(=O)([O-])OC[C@H]1O[C@@H](N2C=NC3=C2N=CN=C3N)[C@H](O)[C@@H]1OP(=O)([O-])[O-])[C@@H](O)C(=O)NCCC(=O)NCCSC(=O)C1=CCCCC1
- H2O (WATER; mnx:WATER), H2O, charge 0, SMILES [H]O[H]
- 2-hydroxycyclohexane-1-carbonyl-CoA (MNXM738006; chebi:28169), C28H46N7O18P3S, charge 0, SMILES CC(C)(COP(=O)(O)OP(=O)(O)OC[C@H]1O[C@@H](N2C=NC3=C2N=CN=C3N)[C@H](O)[C@@H]1OP(=O)(O)O)[C@@H](O)C(=O)NCCC(=O)NCCSC(=O)C1CCCCC1O
EC numbers: 4.2.1; 4.2.1.-

The same reaction in each source database:
- KEGG R05600: Cyclohex-1-ene-1-carbonyl-CoA + H2O <=> 2-Hydroxycyclohexane-1-carbonyl-CoA
- MetaCyc R266-RXN: cyclohex-1-ene-1-carbonyl-CoA + H2O => 2-hydroxy-cyclohexane-1-carbonyl-CoA
- ModelSEED rxn03879 (R05600): H2O + Cyclohex-1-ene-1-carboxyl-CoA = 2-Hydroxycyclohexane-1-carboxyl-CoA
